One subsystem of iYali, a genome-scale metabolic model of Yarrowia lipolytica: 2 reactions and 2 genes.

reaction | equation | compartment | EC | gene rule | PMID
aspartate kinase | ATP + L-aspartate → 4-phospho-L-aspartate + ADP | cytoplasm | 2.7.2.4 | YALI0D11704g | 9315655
aspartate-semialdehyde dehydrogenase | 4-phospho-L-aspartate + H+ + NADPH → L-aspartate 4-semialdehyde + NADP(+) + phosphate | cytoplasm | 1.2.1.11 | YALI0D13596g | 2570346

Subsystem: Monobactam biosynthesis